Ortholog: inter-alpha-trypsin inhibitor heavy chain H2
KEGG ortholog K19015
Symbol: ITIH2, SHAP

## Functional classification
  KEGG Orthology (KO) > Brite Hierarchies > Protein families: signaling and cellular processes > Glycosaminoglycan binding proteins
  Glycosaminoglycan binding proteins > Hyaluronan > Extracellular matrix or blood plasma proteins

## Genes in model organisms
  Homo sapiens (human): ITIH2
  Mus musculus (house mouse): Itih2
  Rattus norvegicus (rat): Itih2
  Danio rerio (zebrafish): itih2

## References
  Fries E and Kaczmarczyk A. Inter-alpha-inhibitor, hyaluronan and inflammation. Acta Biochim Pol 50:735-42 (2003)
  Salier JP et al. Isolation and characterization of cDNAs encoding the heavy chain of human inter-alpha-trypsin inhibitor (I alpha TI): unambiguous evidence for multipolypeptide chain structure of I alpha TI. Proc Natl Acad Sci U S A 84:8272-6 (1987) PMID:2446322
